Pathway figure: Influencing Factors and Molecular Pathogenesis of Sarcopenia and Osteosarcopenia in Chronic Liver Disease
Paper: Influencing Factors and Molecular Pathogenesis of Sarcopenia and Osteosarcopenia in Chronic Liver Disease. Chisato Saeki, et al. Life (Basel). 2021 Sep;11(9):899. PMC8468289, F1
Candidate Homo sapiens genes, from OCR of the figure and alias matching: RHEB, PDK1, TSC2, TSC1, DEPTOR, SMAD2, PTEN, EIF4E, ELF2, SMAD4, ULK1, ATG13, MYOD1, MYOG, SGK1, RHOA, NDRG1

Caption: Involvement of the PI3K/AKT/mTOR signaling pathway in muscle protein synthesis and proteolysis. Selected abbreviations: AMP, adenosine monophosphate; AMPK, AMP-activated protein kinase; ATP, adenosine triphosphate; eIF, eukaryotic initiation factor; 4EBP1, 4E-binding protein 1; FOXO, forkhead box O; GSK3β, glycogen synthase kinase 3 beta; GTP, guanosine triphosphate; MAFbx, muscle atrophy F-box; mTOR, mechanistic target of rapamycin; mTORC1, mechanistic target of rapamycin kinase complex 1; MuRF1, muscle-specific RING-finger protein 1; PDK1, pyruvate dehydrogenase kinase 1; PI3K, phosphatidylinositol 3-kinase; PIP3, plasma membrane intrinsic protein 3; Rheb, Ras homolog enriched in brain; S6K1, S6 kinase 1; TSC1, tuberous sclerosis complex 1.
